MNXR184697: dihydromonacolin L-[lovastatin nonaketide synthase] thioesterase

Reaction: dihydromonacolin L carboxylate (MNXM145633) + ACP (MNXM740696) = Dihydromonacolin L-[acyl-carrier protein] (MNXM148223) + H2O (WATER)
Not balanced or not checked.
Compounds:
- dihydromonacolin L carboxylate (MNXM145633; chebi:79031), C19H31O4, charge -1, SMILES C[C@@H]1CC[C@@H]2[C@@H](CC[C@@H](O)C[C@@H](O)CC(=O)[O-])[C@@H](C)C=C[C@H]2C1
- ACP (MNXM740696; seedM:cpd11493)
- Dihydromonacolin L-[acyl-carrier protein] (MNXM148223; keggC:C21108), C19H31O3S*, charge 0, SMILES [*]SC(=O)C[C@H](O)C[C@H](O)CC[C@@H]1[C@H]2CC[C@@H](C)C[C@@H]2C=C[C@@H]1C
- H2O (WATER; mnx:WATER), H2O, charge 0, SMILES [H]O[H]
EC numbers: 3.1.2.31 (dihydromonacolin L-[lovastatin nonaketide synthase] thioesterase)

The same reaction in each source database:
- ModelSEED rxn42599: H2O + CPD-16923 = H+ + ACP + dihydromonacolin L acid
